Enzyme: beta-selinene cyclase
EC 4.2.3.66
Class: Lyases > Carbon-oxygen lyases > Acting on phosphates
Systematic name: (2E,6E)-farnesyl-diphosphate diphosphate-lyase (beta-selinene-forming)

[Reaction]
* (2E,6E)-farnesyl diphosphate = beta-selinene + diphosphate

[Reactions in KEGG]
* trans,trans-Farnesyl diphosphate <=> beta-Selinene + Diphosphate (R08546)

[Substrates]
* (2E,6E)-farnesyl diphosphate

[Products]
* beta-selinene; diphosphate

[Pathways]
* Sesquiterpenoid and triterpenoid biosynthesis (map00909)
* Biosynthesis of secondary metabolites (map01110)

[Comment]
* Initial cyclization gives (+)-germacrene A in an enzyme bound form which is not released to the medium.

[History]
* EC 4.2.3.66 created 2011

[References]
* Belingher L et al. Partial purification and properties of the sesquiterpene beta-selinene cyclase from Citrofortunella mitis. Plant Sci 84:129-136 (1992)
